Reaction: H(+) [side 1] + ADP [side 1] + beta-D-ribopyranose [side 1] + phosphate [side 1] = ATP [side 1] + beta-D-ribopyranose [side 2] + H2O [side 1]
Mass and charge balanced. Transport between compartments.
Compounds:
- H(+) (MNXM1; mnx:PROTON), H, charge 1, SMILES [H+]
- ADP (MNXM40333; chebi:456216), C10H12N5O10P2, charge -3, SMILES NC1=NC=NC2=C1N=CN2[C@@H]1O[C@H](COP(=O)([O-])OP(=O)([O-])[O-])[C@@H](O)[C@H]1O
- beta-D-ribopyranose (MNXM732914; chebi:27476), C5H10O5, charge 0, SMILES O[C@@H]1[C@H](O)[C@H](O)CO[C@H]1O
- phosphate (MNXM9; chebi:43474), HO4P, charge -2, SMILES [H]OP(=O)([O-])[O-]
- ATP (MNXM3; chebi:30616), C10H12N5O13P3, charge -4, SMILES NC1=NC=NC2=C1N=CN2[C@@H]1O[C@H](COP(=O)([O-])OP(=O)([O-])OP(=O)([O-])[O-])[C@@H](O)[C@H]1O
- H2O (WATER; mnx:WATER), H2O, charge 0, SMILES [H]O[H]

The same reaction in each source database:
- ModelSEED: H2O [inside] + ATP [inside] + Ribose [outside] = ADP [inside] + Phosphate [inside] + H+ [inside] + Ribose [inside]

Names: monosaccharide-transporting ATPase; 3.6.3.17-RXN.ce.metaexp.CPD0-1110_CPD0-1110; ABC-28-RXN.cp; ATP phosphohydrolase (monosaccharide-importing)
EC numbers: 3.6.3.17 (Transferred entry: 7.5.2.8)
Source identifiers: ModelSEED rxn18436, ModelSEED rxn27634
MetaNetX MNXR174758
